Leachianone G (cpd18007) in ModelSEED biochemistry

formula C20H20O6, charge 0; SMILES CC(C)=CCc1c(O)cc(O)c2c1O[C@H](c1ccc(O)cc1O)CC2=O; InChIKey VBOYLFNGTSLAAZ-SFHVURJKSA-N

Synonyms: ()-(2S)-2'-hydroxy-8-prenylnaringenin; (-)-(2S)-2'-hydroxy-8-dimethylallylnaringenin; (-)-(2S)-2-(2,4-dihydroxyphenyl)-5,7-dihydroxy-8-(3-methylbut-2-en-1-yl)-2,3-dihydro-4H-chromen-4-one; (-)-(2S)-5,7-dihydroxy-8-(2-hydroxy-3-methylbut-2-enyl)-2-(4-hydroxyphenyl)chroman-4-one; (2S)-2-(2,4-dihydroxyphenyl)-5,7-dihydroxy-8-(3-methylbut-2-en-1-yl)-2,3-dihydro-4H-chromen-4-one; 2'-hydroxy-8-dimethylallylnaringenin

KEGG C18024; MetaCyc CPD-9442; ChEBI 50208

Formed in:
- NADPH + O2 + H+ + Flavaprenin => H2O + NADP + Leachianone G (rxn14186, EC 1.14.13.103)
- O2 + H+ + Flavaprenin + NADH-P-OR-NOP <=> H2O + Leachianone G + NAD-P-OR-NOP (rxn17068, EC 1.14.13.103)
- NADH + O2 + H+ + Flavaprenin => H2O + NAD + Leachianone G (rxn35615, EC 1.14.13.103)
- O2 + Flavaprenin + Reduced flavin <=> H2O + H+ + Flavin + Leachianone G (rxn48374, EC 1.14.14.142)
- O2 + Flavaprenin + reduced [NADPH--hemoprotein reductase] <=> H2O + H+ + Leachianone G + oxidized [NADPH--hemoprotein reductase] (rxn48706)
Consumed in:
- DMAPP + Leachianone G => PPi + Sophoraflavanone G (rxn14090, EC 2.5.1.71)